Curated chemical-gene interactions, Comparative Toxicogenomics Database
Organism: Sparus aurata

The compound results in increased expression of mRNA:
- APOA1, CPT1A, CPT1B, FABP7, FADS2, LIPC, LPL, NR1H3, PPARA, PPARB, PPARG, RXRA, SREBF1 (PMID 30090361)

The compound binds to protein:
- PPARA, PPARG (PMID 30090361)

Compound: Tritolyl Phosphates (MeSH D014317)
